Organism: Homo sapiens
Source: HGNC, mainclass

Members (15):
1. MAL, MAL2, MALL, MARVELD1, MARVELD2, MARVELD3, MYADM, MYADML2, OCLN, PLLP, PLP2, SYNPR, SYP, SYPL1, SYPL2

Category: MARVEL domain containing